Reactions with no subsystem in Rothia mucilaginosa ATCC 25296 (part 1 of 6)
Subsystem of iRM23NL: Genome-scale metabolic model of Rothia mucilaginosa DSM20746 (BioModels MODEL2310240001), a genome-scale metabolic model of Rothia mucilaginosa ATCC 25296. It holds 690 reactions and 219 genes.

1. 2 5 diketo D gluconate transport via diffusion  extracellular to periplasm (25DKGLCNtex)
   2,5-diketo-D-gluconate [extracellular space] <=> 2,5-diketo-D-gluconate [periplasm]

2. 2 5 diketo D gluconate transport via proton symport  reversible  periplasm (25DKGLCNt2rpp)
   2,5-diketo-D-gluconate [periplasm] + H+ [periplasm] => 2,5-diketo-D-gluconate [cytosol] + H+ [cytosol]

3. 2,5-diketo-D-gluconate reductase (DKGLCNR1)
   2,5-diketo-D-gluconate + H+ + NADPH => 2-Dehydro-L-gulonate + NADP+  (cytosol)
   Genes: ROTMU0001_RS07305
   MetaNetX MNXR97489

4. Meso-2,6-Diaminoheptanedioate transport via diffusion (extracellular to periplasm) (26DAHtex)
   Meso-2,6-Diaminoheptanedioate [extracellular space] <=> Meso-2,6-Diaminoheptanedioate [periplasm]
   MetaNetX MNXR94741

5. M-diaminopimelic acid ABC transport (periplasm) (DAPabcpp)
   Meso-2,6-Diaminoheptanedioate [periplasm] + ATP [cytosol] + H2O [cytosol] => Meso-2,6-Diaminoheptanedioate [cytosol] + ADP [cytosol] + H+ [cytosol] + Phosphate [cytosol]
   MetaNetX MNXR97146

6. UDP-N-acetylmuramoyl-L-alanyl-D-glutamyl-meso-2,6-diaminopimelate synthetase (UAAGDS), EC 6.3.2.13
   Meso-2,6-Diaminoheptanedioate + ATP + UDP-N-acetylmuramoyl-L-alanyl-D-glutamate => ADP + H+ + Phosphate + UDP-N-acetylmuramoyl-L-alanyl-D-gamma-glutamyl-meso-2,6-diaminopimelate  (cytosol)
   MetaNetX MNXR105013

7. UDP-N-acetylmuramoyl-L-alanyl-D-glutamyl-meso-2,6-diaminopimeloyl-D-alanyl-D-alanine synthetase (UGMDDS), EC 6.3.2.10
   D-Alanyl-D-alanine + ATP + UDP-N-acetylmuramoyl-L-alanyl-D-gamma-glutamyl-meso-2,6-diaminopimelate => ADP + H+ + Phosphate + UDP-N-acetylmuramoyl-L-alanyl-D-glutamyl-meso-2,6-diaminopimeloyl-D-alanyl-D-alanine  (cytosol)
   MetaNetX MNXR105094

8. Phospho-N-acetylmuramoyl-pentapeptide-transferase (meso-2,6-diaminopimelate) (PAPPT3), EC 2.7.8.13
   Undecaprenyl phosphate + UDP-N-acetylmuramoyl-L-alanyl-D-glutamyl-meso-2,6-diaminopimeloyl-D-alanyl-D-alanine => Undecaprenyl-diphospho-N-acetylmuramoyl-L-alanyl-D-glutamyl-meso-2,6-diaminopimeloyl-D-alanyl-D-alanine + UMP  (cytosol)
   Genes: mraY
   MetaNetX MNXR102373

9. UMP transport in via proton symport (UMPt6)
   UMP [cytosol] + H+ [cytosol] <=> UMP [extracellular space] + H+ [extracellular space]
   MetaNetX MNXR105126

10. 2-dehydropantoate formaldehyde-lyase (3-methyl-2-oxobutanoate-forming) (2DHPFALDL), EC 2.1.2.11, 4.1.2.12
   2-Dehydropantoate <=> 3-Methyl-2-oxobutanoate + Formaldehyde  (cytosol)
   Rhea 23276, 23277; KEGG R01216; MetaNetX MNXR94792

11. LalaDgluMdap (tripeptide) transport via diffusion (extracellular to periplasm) (3PEPTtex)
   L-alanine-D-glutamate-meso-2,6-diaminoheptanedioate [extracellular space] <=> L-alanine-D-glutamate-meso-2,6-diaminoheptanedioate [periplasm]
   MetaNetX MNXR94971

12. 4 Aminobenzoate mitochondrial transport via diffusion (4ABZt)
   4-Aminobenzoate [cytosol] <=> 4-Aminobenzoate [extracellular space]
   MetaNetX MNXR94995

13. MNXR68734 (4HBAt)
   4-Hydroxy-benzyl alcohol [extracellular space] <=> 4-Hydroxy-benzyl alcohol [cytosol]

14. LalaDgluMdapDala (pentapeptide) transport via diffusion (extracellular to periplasm) (4PEPTtex)
   L-alanine-D-glutamate-meso-2,6-diaminoheptanedioate-D-alanine [extracellular space] <=> L-alanine-D-glutamate-meso-2,6-diaminoheptanedioate-D-alanine [periplasm]
   MetaNetX MNXR95051

15. L arabinitol transport via passive diffusion (ABTt_1)
   L Arabinitol [extracellular space] <=> L Arabinitol [cytosol]
   MetaNetX MNXR95190

16. Arabinose reductase (ARABRr), EC 1.1.1.2, 1.1.1.21
   L-Arabinose + H+ + NADPH <=> L Arabinitol + NADP+  (cytosol)
   Genes: ROTMU0001_RS07305
   MetaNetX MNXR95911

17. 4 aminobutyrate reversible transport in via proton symport (ABUTt2r)
   4-Aminobutanoate [extracellular space] + H+ [extracellular space] => 4-Aminobutanoate [cytosol] + H+ [cytosol]
   Genes: ROTMU0001_RS08720
   Rhea 28915, 28916; MetaNetX MNXR94994

18. A4GA
   4-Aminobutanoate + Glyoxylate => Glycine + Succinic semialdehyde  (cytosol)

19. Glycine reversible transport via proton symport (GLYt2r)
   Glycine [cytosol] + H+ [cytosol] => Glycine [extracellular space] + H+ [extracellular space]
   Genes: ROTMU0001_RS08720
   Rhea 28899, 28900; MetaNetX MNXR100368

20. Biomass reaction (Growth)
   0.000223 10-Formyltetrahydrofolate + 0.513689 L-Alanine + 0.000223 S-Adenosyl-L-methionine + 0.295792 L-Arginine + 0.241055 L-Asparagine + 0.241055 L-Aspartate + 54.1248 ATP + 0.005205 Calcium + 0.005205 Chloride + 0.000576 CoA + 0.0001 Co2+ + 0.133508 CTP + 0.000709 Copper + 0.09158 L-Cysteine + 0.026166 DATP + 0.027017 DCTP + 0.027017 DGTP + 0.026166 DTTP + 0.000223 FAD + 0.006715 Fe2+ + 0.007808 Iron (Fe3+) + 0.26316 L-Glutamine + 0.26316 L-Glutamate + 0.612638 Glycine + 0.001 Glycerol teichoic acid n45 unlinked unsubstituted + 0.001 Glycerol teichoic acid n45 unlinked D ala substituted + 0.001 Glycerol teichoic acid n45 unlinked glucose substituted + 0.215096 GTP + 48.6015 H2O + 0.094738 L-Histidine + 0.290529 L-Isoleucine + 0.195193 Potassium + 0.450531 L-Leucine + 5e-05 Lipoteichoic acid n24 linked glucose substituted + 5e-05 Lipoteichoic acid n24 linked N acetyl D glucosamine + 5e-05 Lipoteichoic acid n24 linked D alanine substituted + 5e-05 Lipoteichoic acid n24 linked unsubstituted + 0.343161 L-Lysine + 0.153686 L-Methionine + 0.008675 Magnesium + 0.000223 5,10-Methylenetetrahydrofolate + 0.000691 Manganese + 0.0001 Menaquinol 8 + 0.001831 NAD+ + 0.000447 NADP+ + 0.01 Peptidoglycan subunit of Bacillus subtilis + 0.185265 L-Phenylalanine + 0.221055 L-Proline + 0.000223 Pyridoxal 5'-phosphate + 0.000223 Riboflavin C17H20N4O6 + 0.215792 L-Serine + 0.004338 Sulfate + 0.000223 5,6,7,8-Tetrahydrofolate + 0.000223 Thiamine diphosphate + 0.253687 L-Threonine + 0.056843 L-Tryptophan + 0.137896 L-Tyrosine + 0.144104 UTP + 0.423162 L-Valine + 0.000341 Zinc => 53.95 ADP + 53.95 H+ + 53.9457 Phosphate + 0.773903 Diphosphate  (cytosol)

21. ALAS
   Glycine + H+ + Succinyl-CoA <=> 5-Amino-4-oxopentanoate + CO2 + CoA  (cytosol)

22. Acetaldehyde reversible transport (ACALDt)
   Acetaldehyde [extracellular space] <=> Acetaldehyde [cytosol]
   Genes: none (spontaneous)
   MetaNetX MNXR95212

23. Transport of N-Acetyl-L-Glutamate, Diffusion (ACGLUtd)
   N-Acetyl-L-glutamate [cytosol] => N-Acetyl-L-glutamate [extracellular space]

24. Adenine transport via proton symport (reversible) (periplasm) (ADEt2rpp)
   Adenine [periplasm] + H+ [periplasm] => Adenine [cytosol] + H+ [cytosol]
   Genes: ROTMU0001_RS08445
   Rhea 28719, 28720; MetaNetX MNXR95446

25. Adenine transport via diffusion (extracellular to periplasm) (ADEtex)
   Adenine [periplasm] => Adenine [extracellular space]
   MetaNetX MNXR95445

26. ADPribose diphosphatase (ADPRDP), EC 3.6.1.13
   ADPribose + H2O => AMP + 2 H+ + Alpha-D-Ribose 5-phosphate  (cytosol)
   Genes: ROTMU0001_RS01255 or ROTMU0001_RS03330 or ROTMU0001_RS02070
   MetaNetX MNXR95480

27. Pyridoxal-5-phosphate synthase (PLPS)
   Glyceraldehyde 3-phosphate + L-Glutamine + Alpha-D-Ribose 5-phosphate => L-Glutamate + 3 H2O + H+ + Phosphate + Pyridoxal 5'-phosphate  (cytosol)
   Genes: pdxS or (pdxS and pdxT)
   MetaNetX MNXR103011

28. Acetyl L L diaminopimelate aminotransferase (APTA1i)
   N Acetyl L 2 amino 6 oxopimelate + L-Glutamate => N6 Acetyl LL 2 6 diaminopimelate + 2-Oxoglutarate  (cytosol)
   Genes: dapC
   MetaNetX MNXR95903

29. N6 acetyl LL 2 6 diaminoheptanedioate amidohydrolase (ADPDA)
   N6 Acetyl LL 2 6 diaminopimelate + H2O <=> LL-2,6-Diaminoheptanedioate + Acetate  (cytosol)
   MetaNetX MNXR95477

30. Acetate transporter (ACtr)
   Acetate [extracellular space] <=> Acetate [cytosol]
   Rhea 27814, 27815; MetaNetX MNXR95431

31. 2 succinyl 6 hydroxy 2 4 cyclohexadiene 1 carboxylate synthase (2S6HCCi), EC 2.2.1.9, 2.5.1.64, 4.1.1.71, 4.1.3.-, 4.2.99.20
   2-Oxoglutarate + H+ + Isochorismate <=> 2-Succinyl-6-hydroxy-2,4-cyclohexadiene-1-carboxylate + CO2 + Pyruvate  (cytosol)
   Genes: menD
   MetaNetX MNXR134758

32. Dihydrodipicolinate synthase (DHDPS)
   L-Aspartate 4-semialdehyde + Pyruvate => 2,3-Dihydrodipicolinate + 2 H2O + H+  (cytosol)
   Genes: dapA
   Rhea 14845, 14846; MetaNetX MNXR125801

33. Dihydrodipicolinate reductase (NADH) reversible (DHDPRx_r), EC 1.3.1.26
   2,3-Dihydrodipicolinate + H+ + NADH => NAD+ + 2,3,4,5-Tetrahydrodipicolinate  (cytosol)
   Genes: dapB
   MetaNetX MNXR134417

34. (S)-alpha-hydroxyglutarate dehydrogenase (AHGDx), EC 1.1.1.272, 1.1.1.399
   (S)-2-Hydroxyglutarate + NAD+ <=> 2-Oxoglutarate + H+ + NADH  (cytosol)
   Genes: cas3g
   MetaNetX MNXR95630

35. 2 oxoglutarate decarboxylase (OXGDC), EC 4.1.1.71
   2-Oxoglutarate + H+ => CO2 + Succinic semialdehyde  (cytosol)
   Genes: menD
   Rhea 10524, 10525; KEGG R00272; MetaNetX MNXR102243

36. Branched-chain-amino-acid transaminase (ILETA2)
   (S)-3-Methyl-2-oxopentanoate + L-Glutamate <=> 2-Oxoglutarate + L-Isoleucine  (cytosol)
   Genes: ROTMU0001_RS00040

37. Glutamine-fructose-6-phosphate transaminase (GF6PTA), EC 2.6.1.16
   D-Fructose 6-phosphate + L-Glutamine <=> D-Glucosamine 6-phosphate + L-Glutamate  (cytosol)
   Genes: glmS
   MetaNetX MNXR100107

38. D glucosamine 6 phosphate reversible uniport (GAM6Pt)
   D-Glucosamine 6-phosphate [cytosol] + H+ [cytosol] <=> D-Glucosamine 6-phosphate [extracellular space] + H+ [extracellular space]
   Genes: ROTMU0001_RS07640
   MetaNetX MNXR100031

39. Phosphoribosylpyrophosphate synthetase (PRPPS), EC 2.7.6.1
   ATP + Alpha-D-Ribose 5-phosphate => AMP + H+ + 5-Phospho-alpha-D-ribose 1-diphosphate  (cytosol)
   Genes: ROTMU0001_RS06980
   MetaNetX MNXR103215

40. Pseudouridylate synthase (PSUDS)
   Alpha-D-Ribose 5-phosphate + Uracil => H2O + Pseudouridine 5 phosphate  (cytosol)
   Genes: ROTMU0001_RS01555
   MetaNetX MNXR103310

41. YUMP synthetase (YUMPS)
   Alpha-D-Ribose 5-phosphate + Uracil <=> H2O + Pseudouridine 5 phosphate  (cytosol)
   MetaNetX MNXR103310

42. Ribose 5-phosphate phosphatase (R5PP)
   H2O + Alpha-D-Ribose 5-phosphate => Phosphate + D-Ribose  (cytosol)
   Genes: ROTMU0001_RS07150
   MetaNetX MNXR103410

43. Ribokinase (RBK), EC 2.7.1.15
   ATP + D-Ribose => ADP + H+ + Alpha-D-Ribose 5-phosphate  (cytosol)
   MetaNetX MNXR103431

44. Ribose-5-phosphate isomerase (RPI), EC 5.3.1.6
   Alpha-D-Ribose 5-phosphate <=> D-Ribulose 5-phosphate  (cytosol)
   Genes: ROTMU0001_RS03410
   MetaNetX MNXR104084

45. Pyridoxal 5-phosphate synthase (PYDXS), EC 4.3.3.6
   Glyceraldehyde 3-phosphate + L-Glutamine + D-Ribulose 5-phosphate => L-Glutamate + 3 H2O + H+ + Phosphate + Pyridoxal 5'-phosphate  (cytosol)
   Genes: pdxT and pdxS
   KEGG R07456; MetaNetX MNXR103369

46. Transketolase (TKT1), EC 2.2.1.1
   Alpha-D-Ribose 5-phosphate + D-Xylulose 5-phosphate <=> Glyceraldehyde 3-phosphate + Sedoheptulose 7-phosphate  (cytosol)
   Genes: tkt
   MetaNetX MNXR104868

47. Fructose 6-phosphate aldolase (F6PA), EC 4.1.2.-
   D-Fructose 6-phosphate <=> Dihydroxyacetone + Glyceraldehyde 3-phosphate  (cytosol)
   Rhea 28002, 28003; MetaNetX MNXR99075

48. D ribose transport out via ABC system (RIBabc1)
   ATP [cytosol] + H2O [cytosol] + D-Ribose [cytosol] => ADP [cytosol] + H+ [cytosol] + Phosphate [cytosol] + D-Ribose [extracellular space]
   Genes: uvrA
   Rhea 29903, 29904; MetaNetX MNXR104035

49. D-ribose transport via ABC system (RIBabc), EC 3.6.3.17
   ATP [cytosol] + H2O [cytosol] + D-Ribose [extracellular space] => ADP [cytosol] + H+ [cytosol] + Phosphate [cytosol] + D-Ribose [cytosol]
   Genes: uvrA
   Rhea 29903, 29904; MetaNetX MNXR104034

50. L-alanine transport in via proton symport (periplasm) (ALAt2pp)
   L-Alanine [periplasm] + H+ [periplasm] => L-Alanine [cytosol] + H+ [cytosol]
   Genes: ROTMU0001_RS07320
   Rhea 29443, 29444; MetaNetX MNXR95704

51. L alanine reversible transport via proton symport (ALAt2r)
   L-Alanine [cytosol] + H+ [cytosol] => L-Alanine [extracellular space] + H+ [extracellular space]
   Genes: ROTMU0001_RS03075
   Rhea 29443, 29444; MetaNetX MNXR95704

52. Aldose reductase (acetol) (ALR4x)
   Acetol cytosol + H+ + NADH => (R)-Propane-1,2-diol + NAD+  (cytosol)
   MetaNetX MNXR95790

53. Assumed Passive Diffusion into Extracellular Space (12PPDRte)
   (R)-Propane-1,2-diol [cytosol] <=> (R)-Propane-1,2-diol [extracellular space]

54. GlcNAc-anhMurNAc transport via diffusion (extracellular to periplasm) (ANHGMtex)
   N-Acetyl-D-glucosamine(anhydrous)N-Acetylmuramic acid [extracellular space] <=> N-Acetyl-D-glucosamine(anhydrous)N-Acetylmuramic acid [periplasm]
   MetaNetX MNXR95839

55. Ap4A synthetase (AP4AS), EC 2.7.7.-
   2 ATP + H+ => P1,P4-Bis(5'-adenosyl) tetraphosphate + Diphosphate  (cytosol)
   Genes: lysS
   Rhea 34935, 34936; MetaNetX MNXR95858

56. ARBT6Pt
   Arbutin 6-phosphate [extracellular space] <=> Arbutin 6-phosphate [cytosol]

57. Arbutin transport via diffusion (extracellular to periplasm) (ARBTtex)
   Arbutin [extracellular space] => Arbutin [periplasm]
   Rhea 35023, 35024; MetaNetX MNXR95933

58. Arbutin transport via PEP:Pyr PTS (periplasm) (ARBTptspp)
   Arbutin [periplasm] + Phosphoenolpyruvate [cytosol] => Arbutin 6-phosphate [cytosol] + Pyruvate [cytosol]
   Genes: ROTMU0001_RS03570 or (ROTMU0001_RS03570 and ROTMU0001_RS06450) or (ROTMU0001_RS03570 and ROTMU0001_RS08610)
   Rhea 34943, 34944; MetaNetX MNXR95932

59. L-arginine transport via ABC system (ARGabc), EC 3.6.3.21
   L-Arginine [extracellular space] + ATP [cytosol] + H2O [cytosol] => ADP [cytosol] + L-Arginine [cytosol] + H+ [cytosol] + Phosphate [cytosol]
   Genes: ROTMU0001_RS04195 and ROTMU0001_RS04190 and ROTMU0001_RS04200
   Rhea 29879, 29880; MetaNetX MNXR95952

60. Arginine/agmatine antiport (periplasm) (ARGAGMt7pp)
   Agmatine [cytosol] + L-Arginine [periplasm] <=> Agmatine [periplasm] + L-Arginine [cytosol]
   Rhea 29651, 29652; MetaNetX MNXR95938

61. Agmatine/putrescine antiporter (periplasm) (AGMPTRCtpp)
   Agmatine [periplasm] + Putrescine [cytosol] <=> Agmatine [cytosol] + Putrescine [periplasm]
   Genes: ROTMU0001_RS08720
   MetaNetX MNXR95553

62. Putrescine transport via ABC system (periplasm) (PTRCabcpp), EC 3.6.3.31
   ATP [cytosol] + H2O [cytosol] + Putrescine [periplasm] => ADP [cytosol] + H+ [cytosol] + Phosphate [cytosol] + Putrescine [cytosol]
   Genes: ROTMU0001_RS05005 or ROTMU0001_RS09130
   Rhea 29995, 29996; MetaNetX MNXR103338

63. Putrescine/ornithine antiporter (PTRCORNt7)
   Ornithine [extracellular space] + Putrescine [cytosol] => Ornithine [cytosol] + Putrescine [extracellular space]
   Rhea 28827, 28828; MetaNetX MNXR103336

64. Arginine/ornithine antiporter (periplasm) (ARGORNt7pp)
   L-Arginine [periplasm] + Ornithine [cytosol] <=> L-Arginine [cytosol] + Ornithine [periplasm]
   Rhea 34991, 34992; MetaNetX MNXR95946

65. L-arginine transport out via proton antiport (cytoplasm to periplasm) (ARGt3pp)
   L-Arginine [cytosol] + H+ [periplasm] => L-Arginine [periplasm] + H+ [cytosol]
   Genes: ROTMU0001_RS03150
   MetaNetX MNXR95954

66. L-arginine transport via ABC system (periplasm) (ARGabcpp), EC 3.6.3.21
   L-Arginine [periplasm] + ATP [cytosol] + H2O [cytosol] => ADP [cytosol] + L-Arginine [cytosol] + H+ [cytosol] + Phosphate [cytosol]
   Genes: ROTMU0001_RS04190
   Rhea 29879, 29880; MetaNetX MNXR95952

67. Ornithine transport via ABC system (periplasm) (ORNabcpp), EC 3.6.3.21
   ATP [cytosol] + H2O [cytosol] + Ornithine [periplasm] => ADP [cytosol] + H+ [cytosol] + Ornithine [cytosol] + Phosphate [cytosol]
   Genes: ROTMU0001_RS04190
   Rhea 29883, 29884; MetaNetX MNXR102222

68. Ornithine carbamoyltransferase (OCBT_2)
   Carbamoyl phosphate + Ornithine <=> L-Citrulline + H+ + Phosphate  (cytosol)

69. Argininosuccinate synthase, reversible (ARGSS2)
   L-Aspartate + ATP + L-Citrulline => AMP + N(omega)-(L-Arginino)succinate + Diphosphate + H+  (cytosol)

70. Putrescine transport via ABC system (PTRCabc), EC 3.6.3.31
   ATP [cytosol] + H2O [cytosol] + Putrescine [extracellular space] => ADP [cytosol] + H+ [cytosol] + Phosphate [cytosol] + Putrescine [cytosol]
   Genes: ROTMU0001_RS08455
   Rhea 29995, 29996; MetaNetX MNXR103338

71. L arganine reversible transport via proton symport (ARGt2r)
   L-Arginine [extracellular space] + H+ [extracellular space] => L-Arginine [cytosol] + H+ [cytosol]
   Genes: ROTMU0001_RS08715
   MetaNetX MNXR95953

72. L-asparagine reversible transport via proton symport (periplasm) (ASNt2rpp)
   L-Asparagine [periplasm] + H+ [periplasm] => L-Asparagine [cytosol] + H+ [cytosol]
   Genes: ROTMU0001_RS02400 or ROTMU0001_RS02250 or ROTMU0001_RS08715 or ROTMU0001_RS03185 or WP_155115061.1 or ROTMU0001_RS07320 or ROTMU0001_RS05125 or ROTMU0001_RS08720
   MetaNetX MNXR96066

73. L-asparagine transport via diffusion (extracellular to periplasm) (ASNtex)
   L-Asparagine [periplasm] => L-Asparagine [extracellular space]
   MetaNetX MNXR96069

74. L-aspartate transport via ABC system (periplasm) (ASPabcpp), EC 3.6.3.21
   L-Aspartate [periplasm] + ATP [cytosol] + H2O [cytosol] => ADP [cytosol] + L-Aspartate [cytosol] + H+ [cytosol] + Phosphate [cytosol]
   Genes: (ROTMU0001_RS04195 and ROTMU0001_RS05195) or (ROTMU0001_RS05180 and ROTMU0001_RS05195)
   Rhea 29039, 29040; MetaNetX MNXR96103

75. Aspartate carbamoyltransferase (ASPCT_2)
   L-Aspartate + Carbamoyl phosphate => N-Carbamoyl-L-aspartate + H+ + Phosphate  (cytosol)

76. L-aspartate transport in via proton symport (periplasm) (ASPt2pp)
   L-Aspartate [periplasm] + H+ [periplasm] => L-Aspartate [cytosol] + H+ [cytosol]
   Genes: ROTMU0001_RS06765
   MetaNetX MNXR96106

77. ATP amine hydrolysis (spontaneous) (ATPHs), EC 3.5.4.17, 3.5.4.18
   ATP + H2O + H+ => ITP + Ammonium  (cytosol)
   Genes: none (spontaneous)
   Rhea 13037, 13038; KEGG R00088; MetaNetX MNXR96130

78. ITP:cytidine 5'-phosphotransferase (ITCY), EC 2.7.1.48
   Cytidine + ITP => CMP + H+ + IDP  (cytosol)
   KEGG R00962; MetaNetX MNXR100885

79. Pyruvate kinase(5) (PYK5), EC 2.7.1.40
   H+ + IDP + Phosphoenolpyruvate => ITP + Pyruvate  (cytosol)
   Genes: pyk
   KEGG R00724; MetaNetX MNXR103374

80. Phosphoenolpyruvate carboxykinase (GTP) (ITPOXAL), EC 4.1.1.32
   ITP + Oxaloacetate <=> CO2 + IDP + Phosphoenolpyruvate  (cytosol)
   Genes: ROTMU0001_RS08810

81. Arbutin transport via PEPPyr PTS (ARBTpts)
   Arbutin [extracellular space] + Phosphoenolpyruvate [cytosol] => Arbutin [cytosol] + Pyruvate [cytosol]
   Genes: ROTMU0001_RS08610
   Rhea 34943, 34944; MetaNetX MNXR95932

82. D-fructose transport via PEP:Pyr PTS (FRUpts)
   D-Fructose [extracellular space] + Phosphoenolpyruvate [cytosol] => D-Fructose 1-phosphate [cytosol] + Pyruvate [cytosol]
   Genes: ROTMU0001_RS02640 or ROTMU0001_RS03560
   MetaNetX MNXR99661

83. Fructose-1-phosphate kinase (FRUK), EC 2.7.1.56
   ATP + D-Fructose 1-phosphate => ADP + D-Fructose 1,6-bisphosphate + H+  (cytosol)
   Genes: ROTMU0001_RS03555
   Rhea 14213, 14214; MetaNetX MNXR99652

84. Fructose-bisphosphatase (FBP), EC 3.1.3.11
   D-Fructose 1,6-bisphosphate + H2O => D-Fructose 6-phosphate + Phosphate  (cytosol)
   Genes: ROTMU0001_RS05635
   Rhea 11064, 11065; MetaNetX MNXR99465

85. D-fructose 6-phosphate phosphatase (F6PP)
   D-Fructose 6-phosphate + H2O => D-Fructose + Phosphate  (cytosol)
   Genes: ROTMU0001_RS07150
   MetaNetX MNXR99077

86. Fructose 6-phosphate transport via diffusion (extracellular to cytoplasm) (F6Ptex_1)
   D-Fructose 6-phosphate [extracellular space] <=> D-Fructose 6-phosphate [cytosol]

87. Phosphofructokinase (PFK), EC 2.7.1.11
   ATP + D-Fructose 6-phosphate => ADP + D-Fructose 1,6-bisphosphate + H+  (cytosol)
   Genes: ROTMU0001_RS04380 or ROTMU0001_RS03555
   Rhea 16109, 16110; MetaNetX MNXR102507

88. Sucrose phosphate synthase (SPS), EC 2.4.1.14
   D-Fructose 6-phosphate + UDPglucose => H+ + Sucrose 6-phosphate + UDP  (cytosol)
   Rhea 22172, 22173; MetaNetX MNXR143398

89. Glucose-6-phosphate isomerase (PGI), EC 5.3.1.9
   D-Glucose 6-phosphate <=> D-Fructose 6-phosphate  (cytosol)
   Genes: pgi
   MetaNetX MNXR102535

90. Fructose transport via PEP:Pyr PTS (f6p generating) (periplasm) (FRUpts2pp)
   D-Fructose [periplasm] + Phosphoenolpyruvate [cytosol] => D-Fructose 6-phosphate [cytosol] + Pyruvate [cytosol]
   Genes: ROTMU0001_RS03570 and ROTMU0001_RS02630 and ROTMU0001_RS02635 and ROTMU0001_RS02640
   MetaNetX MNXR99662

91. D-fructose transport via PEP:Pyr PTS (periplasm) (FRUptspp)
   D-Fructose [periplasm] + Phosphoenolpyruvate [cytosol] => D-Fructose 1-phosphate [cytosol] + Pyruvate [cytosol]
   Genes: ROTMU0001_RS03570
   MetaNetX MNXR99661

92. D-glucosamine transport via PEP:Pyr PTS (periplasm) (GAMptspp)
   D-Glucosamine [periplasm] + Phosphoenolpyruvate [cytosol] => D-Glucosamine [cytosol] + Pyruvate [cytosol]
   Genes: ROTMU0001_RS03570 and ROTMU0001_RS02630 and ROTMU0001_RS02635 and ROTMU0001_RS02640
   MetaNetX MNXR100034

93. D-glucose transport via PEP:Pyr PTS (GLCpts)
   D-Glucose [extracellular space] + Phosphoenolpyruvate [cytosol] => D-Glucose 6-phosphate [cytosol] + Pyruvate [cytosol]
   Genes: ROTMU0001_RS02380
   MetaNetX MNXR100237

94. Transport of D-Glucose 6-phosphate (G6Ppp)
   D-Glucose 6-phosphate [cytosol] + H+ [cytosol] => D-Glucose 6-phosphate [extracellular space] + H+ [extracellular space]
   Genes: ROTMU0001_RS07640

95. Glucose 6-phosphate dehydrogenase (G6PDH2r), EC 1.1.1.363, 1.1.1.49
   D-Glucose 6-phosphate + NADP+ => 6-phospho-D-glucono-1,5-lactone + H+ + NADPH  (cytosol)
   Genes: zwf
   Rhea 15841, 15842; KEGG R00835; MetaNetX MNXR99907

96. D-glucose transport via PEP:Pyr PTS (periplasm) (GLCptspp)
   D-Glucose [periplasm] + Phosphoenolpyruvate [cytosol] => D-Glucose 6-phosphate [cytosol] + Pyruvate [cytosol]
   Genes: (ROTMU0001_RS03570 and ROTMU0001_RS02380) or (ROTMU0001_RS03570 and ROTMU0001_RS02630 and ROTMU0001_RS02635 and ROTMU0001_RS02640)
   MetaNetX MNXR100237

97. Maltose transport via PEP:Pyr PTS (MALTpts)
   Maltose [extracellular space] + Phosphoenolpyruvate [cytosol] => Maltose 6'-phosphate [cytosol] + Pyruvate [cytosol]
   Genes: ROTMU0001_RS04915
   MetaNetX MNXR101363

98. Maltose transport via PEP:Pyr PTS (periplasm) (MALTptspp)
   Maltose [periplasm] + Phosphoenolpyruvate [cytosol] => Maltose 6'-phosphate [cytosol] + Pyruvate [cytosol]
   Genes: ROTMU0001_RS03570 and ROTMU0001_RS02380
   MetaNetX MNXR101363

99. D-mannose transport via PEP:Pyr PTS (periplasm) (MANptspp)
   D-Mannose [periplasm] + Phosphoenolpyruvate [cytosol] => D-Mannose 6-phosphate [cytosol] + Pyruvate [cytosol]
   Genes: ROTMU0001_RS03570 and ROTMU0001_RS02630 and ROTMU0001_RS02635 and ROTMU0001_RS02640
   MetaNetX MNXR101401

100. Mannose 6-phosphate phosphatase (MN6PP)
   H2O + D-Mannose 6-phosphate => D-Mannose + Phosphate  (cytosol)
   Genes: ROTMU0001_RS07150
   Rhea 28554, 28555; MetaNetX MNXR101671

101. MAN6P transport inout via proton symport (MAN6Pt6)
   D-Mannose 6-phosphate [cytosol] + H+ [cytosol] <=> D-Mannose 6-phosphate [extracellular space] + H+ [extracellular space]
   Genes: ROTMU0001_RS07640
   MetaNetX MNXR101383

102. Pyruvate kinase(3) (PYK3), EC 2.7.1.40
   GDP + H+ + Phosphoenolpyruvate => GTP + Pyruvate  (cytosol)
   Genes: pyk
   Rhea 30295, 30296; KEGG R00430; MetaNetX MNXR100460

103. Trehalose transport via PEP:Pyr PTS (TREpts), EC 2.7.1.69
   Phosphoenolpyruvate [cytosol] + Trehalose [extracellular space] => Pyruvate [cytosol] + Alpha,alpha'-Trehalose 6-phosphate [cytosol]
   Genes: ROTMU0001_RS04440
   MetaNetX MNXR104931

104. Alpha,alpha'-Trehalose 6-phosphate transport (transport mechanism unknown - evidence from biolog data) (TRE6P_Et)
   Alpha,alpha'-Trehalose 6-phosphate [extracellular space] <=> Alpha,alpha'-Trehalose 6-phosphate [cytosol]

105. Trehalose transport via PEP:Pyr PTS (periplasm) (TREptspp), EC 2.7.1.69
   Phosphoenolpyruvate [cytosol] + Trehalose [periplasm] => Pyruvate [cytosol] + Alpha,alpha'-Trehalose 6-phosphate [cytosol]
   Genes: ROTMU0001_RS04915 or (ROTMU0001_RS03570 and ROTMU0001_RS02380)
   MetaNetX MNXR104931

106. Pyruvate kinase(2) (PYK2), EC 2.7.1.40
   H+ + Phosphoenolpyruvate + UDP => Pyruvate + UTP  (cytosol)
   Genes: pyk
   KEGG R00659; MetaNetX MNXR103372

107. UDP-N-acetylglucosamine diphosphorylase (UAGDP_1)
   N-Acetyl-D-glucosamine 1-phosphate + UTP + H+ => Diphosphate + UDP-N-acetyl-D-glucosamine  (cytosol)

108. Lipoteichoic acid synthesis  n24   linked  N acetylglucosamine substituted (LIPO2S24_BS)
   2400 CDPglycerol + Diglucosyl 1 2 diacylglycerol + 2400 UDP-N-acetyl-D-glucosamine => 2400 CMP + 4800 H+ + Lipoteichoic acid n24 linked N acetyl D glucosamine + 2400 UDP  (cytosol)
   MetaNetX MNXR101086

109. Glycerol teichoic acid  n45   unlinked  unsubstituted (TECA1S45)
   45 CDPglycerol + UDP-N-acetyl-D-glucosamine + UDP-N-acetyl-D-mannosamine => 45 CMP + Glycerol teichoic acid n45 unlinked unsubstituted + 46 H+ + UDP + UMP  (cytosol)
   Genes: ROTMU0001_RS05565
   MetaNetX MNXR143403

110. Glycerol teichoic acid  n45   unlinked  D ala substituted (TECA2S45)
   45 D-Alanine + 45 ATP + 45 CDPglycerol + 45 H2O + UDP-N-acetyl-D-glucosamine + UDP-N-acetyl-D-mannosamine => 45 AMP + 45 CMP + Glycerol teichoic acid n45 unlinked D ala substituted + 91 H+ + 45 Diphosphate + UDP + UMP  (cytosol)
   Genes: ROTMU0001_RS05565
   MetaNetX MNXR143405

111. Glycerol teichoic acid  n45   unlinked  glucose substituted (TECA3S45)
   45 CDPglycerol + H2O + UDP-N-acetyl-D-glucosamine + UDP-N-acetyl-D-mannosamine + 45 UDPglucose => 45 CMP + Glycerol teichoic acid n45 unlinked glucose substituted + 91 H+ + 46 UDP + UMP  (cytosol)
   Genes: ROTMU0001_RS05565
   MetaNetX MNXR143407

112. CTP synthase (NH3) (CTPS1_2)
   ATP + Ammonia + UTP => ADP + CTP + H+ + Phosphate  (cytosol)
   Genes: ROTMU0001_RS01250

113. Adenylate kinase (CYTK2_1)
   CTP + DCMP <=> CDP + DCDP  (cytosol)
   MetaNetX MNXR97054

114. Ribonucleoside-diphosphate reductase (CDP) (glutaredoxin) (RNDR3b)
   CDP + Glutaredoxin (reduced) => DCDP + Glutaredoxin (oxidized) + H2O  (cytosol)
   Genes: nrdE or (nrdF and nrdE)
   MetaNetX MNXR104065

115. Glutaredoxin reductase (GRXR), EC 1.8.4.2
   Glutaredoxin (oxidized) + 2 Reduced glutathione => Glutaredoxin (reduced) + Oxidized glutathione  (cytosol)
   MetaNetX MNXR100431